Iron-sulfur cluster biosynthesis in Escherichia coli (strain ATCC 8739 / DSM 1576 / NBRC 3972 / NCIMB 8545 / WDCM 00012 / Crooks)

Class: Cofactor biosynthesis

Member: Cysteine desulfurase IscS, gene iscS (EcolC_1147), UniProt B1IWD1, EC 2.8.1.7
  (sulfur carrier)-H + L-cysteine = (sulfur carrier)-SH + L-alanine [RHEA:43892]
  Cofactors: pyridoxal 5'-phosphate
  Location: Cytoplasm
  Function: Master enzyme that delivers sulfur to a number of partners involved in Fe-S cluster assembly, tRNA modification or cofactor biosynthesis. Catalyzes the removal of elemental sulfur and selenium atoms from cysteine and selenocysteine to produce alanine. Functions as a sulfur delivery protein for Fe-S cluster synthesis onto IscU, an Fe-S scaffold assembly protein, as well as other S acceptor proteins. Also functions as a selenium delivery protein in the pathway for the biosynthesis of selenophosphate.
  Evidence for the pathway: by sequence model
Member: Cysteine desulfuration protein SufE, gene sufE (EcolC_1952), UniProt B1IQ77
  Location: Cytoplasm
  Function: Participates in cysteine desulfuration mediated by SufS. Cysteine desulfuration mobilizes sulfur from L-cysteine to yield L-alanine and constitutes an essential step in sulfur metabolism for biosynthesis of a variety of sulfur-containing biomolecules. Functions as a sulfur acceptor for SufS, by mediating the direct transfer of the sulfur atom from the S-sulfanylcysteine of SufS, an intermediate product of cysteine desulfuration process.
  Evidence for the pathway: by sequence model
Member: Cysteine desulfurase, gene sufS (EcolC_1951), UniProt B1IQ76, EC 2.8.1.7, 4.4.1.16
  (sulfur carrier)-H + L-cysteine = (sulfur carrier)-SH + L-alanine [RHEA:43892]
  L-selenocysteine + AH2 = hydrogenselenide + L-alanine + A + H(+) [RHEA:11632]
  Cofactors: pyridoxal 5'-phosphate
  Location: Cytoplasm
  Function: Cysteine desulfurases mobilize the sulfur from L-cysteine to yield L-alanine, an essential step in sulfur metabolism for biosynthesis of a variety of sulfur-containing biomolecules. Component of the suf operon, which is activated and required under specific conditions such as oxidative stress and iron limitation. Acts as a potent selenocysteine lyase in vitro, that mobilizes selenium from L-selenocysteine. Selenocysteine lyase activity is however unsure in vivo.
  Evidence for the pathway: by sequence model
